indenestrol
Mus musculus, Comparative Toxicogenomics Database, MeSH C047437

Interactions in context:
- indenestrol binds to and results in increased activity of ESR1 protein (PMID 15465114)
- indenestrol binds to and results in increased activity of ESR2 protein (PMID 15465114)
